7,4'-Dihydroxyflavone (cpd08905) in ModelSEED biochemistry

formula C15H9O4, charge -1, mass 254.0; SMILES O=c1cc(-c2ccc(O)cc2)oc2cc([O-])ccc12; InChIKey LCAWNFIFMLXZPQ-UHFFFAOYSA-M

KEGG C12123

Formed in:
- Liquiritigenin => 3 H+ + 7,4'-Dihydroxyflavone (rxn07526)
Consumed in:
- 2 NADPH + O2 + 3 H+ + 7,4'-Dihydroxyflavone => H2O + 2 NADP + 2,7,4'-Trihydroxyisoflavanone (rxn07528, EC 1.14.13.86)